EC 3.6.1.64: inosine diphosphate phosphatase

Reaction catalysed:
- IDP + H2O = IMP + phosphate + H(+)
- dIDP + H2O = dIMP + phosphate + H(+)
Other names: (deoxy)inosine diphosphatase
Comments:
- The human enzyme also hydrolyzes GDP and dGDP, and to a lesser extent ITP, dITP and XTP.
Class: Hydrolases (EC 3.-.-.-) > Acting on acid anhydrides (EC 3.6.-.-) > In phosphorus-containing anhydrides (EC 3.6.1.-)
Rhea reactions: IDP + H2O = IMP + phosphate + H(+) (RHEA:35207); dIDP + H2O = dIMP + phosphate + H(+) (RHEA:35211)
Cofactors recorded on its proteins: Mg(2+) (6), Mn(2+) (6), Co(2+) (6)

Swiss-Prot proteins (6 in 6 organisms):
- Bos taurus (Bovine): NUDT16 (A1A4Q9)
- Homalodisca vitripennis (Glassy-winged sharpshooter) (Homalodisca coagulata): NUDT16 (P0DKY8)
- Homo sapiens (Human): NUDT16 (Q96DE0)
- Mus musculus (Mouse): Nudt16 (Q6P3D0)
- Ovis aries (Sheep): NUDT16 (Q2V8X7)
- Xenopus laevis (African clawed frog): nudt16 (Q6TEC1)
